ML-236A carboxylate + (S)-2-methylbutanoyl-[2-methylbutanoate polyketide synthase] = mevinic carboxylate + holo-[2-methylbutanoate polyketide synthase]
Rhea reaction RHEA:57636

Participants:
- ML-236A carboxylate: CHEBI:142048; formula C18H27O5, charge -1; SMILES C[C@H]1C=CC2=CCC[C@H](O)[C@@H]2[C@H]1CC[C@@H](O)C[C@@H](O)CC(=O)[O-]
- (S)-2-methylbutanoyl-[2-methylbutanoate polyketide synthase]: GENERIC:10261; reactive part O-[S-2-methylbutenoylpantetheine-4'-phosphoryl]serine residue (CHEBI:82764)
- mevinic carboxylate [mevinic acid anion]: CHEBI:142050; formula C23H35O6, charge -1; SMILES CC[C@H](C)C(=O)O[C@H]1CCC=C2C=C[C@H](C)[C@H](CC[C@@H](O)C[C@@H](O)CC(=O)[O-])[C@H]21
- holo-[2-methylbutanoate polyketide synthase]: GENERIC:10260; reactive part O-(pantetheine-4'-phosphoryl)-L-serine residue (CHEBI:64479)
Reaction SMILES (left to right): [H][C@@]12C(=CCC[C@@H]1O)/C=C\[C@H](C)[C@@H]2CC[C@@H](O)C[C@@H](O)CC(=O)[O-].*N[C@@H](COP(=O)([O-])OCC(C)(C)[C@@H](O)C(=O)NCCC(=O)NCCSC(=O)[C@@H](C)CC)C(*)=O>>[H][C@@]12C(=CCC[C@@H]1OC(=O)[C@@H](C)CC)/C=C\[C@H](C)[C@@H]2CC[C@@H](O)C[C@@H](O)CC(=O)[O-].*N[C@@H](COP(=O)([O-])OCC(C)(C)[C@@H](O)C(=O)NCCC(=O)NCCS)C(*)=O
Status: approved, chemically balanced.

Enzymes curated in Swiss-Prot (1 proteins, 1 organisms):
- Penicillium citrinum: mlcH, ML-236A carboxylate methylbutanoyltransferase mlcH (Q8J0G0; curator inference)

Literature: PMID:15034683, PMID:12172803
